3-Hydroxypropionyl-CoA
KEGG compound C05668
Also called: 3-Hydroxypropionyl coenzyme A; 3-Hydroxypropanoyl-CoA; 3-Hydroxypropanoyl coenzymeA; beta-Hydroxypropionyl-CoA

Properties
  Formula: C24H40N7O18P3S
  Exact mass: 839.1363
  Mol weight: 839.60

Reactions
  3-Hydroxypropionyl-CoA <=> Propenoyl-CoA + H2O (R03045, EC 4.2.1.116, 4.2.1.17)
  3-Hydroxypropionyl-CoA + Orthophosphate + ADP <=> 3-Hydroxypropanoate + CoA + ATP (R03157, EC 6.2.1.-)
  3-Hydroxypropanoate + CoA <=> 3-Hydroxypropionyl-CoA + H2O (R03158, EC 3.1.2.4)
  3-Hydroxypropionyl-CoA + NADP+ <=> 3-Oxopropionyl-CoA + NADPH + H+ (R04919, EC 1.1.1.-)
  3-Hydroxypropionyl-CoA + Diphosphate + AMP <=> 3-Hydroxypropanoate + CoA + ATP (R09286, EC 6.2.1.36)

Pathways
  beta-Alanine metabolism (map00410)
  Propanoate metabolism (map00640)
  Carbon fixation pathways in prokaryotes (map00720)
  Metabolic pathways (map01100)
  Microbial metabolism in diverse environments (map01120)
  Carbon metabolism (map01200)

Modules
  Malonate semialdehyde pathway, propanoyl-CoA => acetyl-CoA (M00013)
  Hydroxypropionate-hydroxybutylate cycle (M00375)
  3-Hydroxypropionate bi-cycle (M00376)

Classification
  Lipids > FA  Fatty acyls > FA07 Fatty esters > FA0705 Fatty acyl CoAs

Cross-references
  PubChem: 7976
  ChEBI: 27762
  LIPIDMAPS: LMFA07050226
  J-GLOBAL: J2.757.150F
